MNXR136007: undecaprenyl phosphate-L-Ara4FN transferase

Reaction: UDP (MNXM1102128) + undecaprenyl phosphate-4-amino-4-formyl-L-arabinose (MNXM741042) = all-trans-undecaprenyl phosphate (MNXM1371451) + uridine 5''-diphospho- (MNXM9217)
Not balanced or not checked.
Compounds:
- UDP (MNXM1102128; chebi:58223), C9H11N2O12P2, charge -3, SMILES O=C1C=CN([C@@H]2O[C@H](COP(=O)([O-])OP(=O)([O-])[O-])[C@@H](O)[C@H]2O)C(=O)N1
- undecaprenyl phosphate-4-amino-4-formyl-L-arabinose (MNXM741042; metacycM:CPD0-2153), C61H99NO8P, charge -1, SMILES CC(C)=CCC/C(C)=C/CC/C(C)=C/CC/C(C)=C/CC/C(C)=C/CC/C(C)=C/CC/C(C)=C/CC/C(C)=C/CC/C(C)=C/CC/C(C)=C/CC/C(C)=C/COP(=O)([O-])O[C@@H]1OCC(N)(C=O)[C@H](O)[C@H]1O
- all-trans-undecaprenyl phosphate (MNXM1371451; chebi:57654), C55H89O4P, charge -2, SMILES CC(C)=CCC/C(C)=C/CC/C(C)=C/CC/C(C)=C/CC/C(C)=C/CC/C(C)=C/CC/C(C)=C/CC/C(C)=C/CC/C(C)=C/CC/C(C)=C/CC/C(C)=C/COP(=O)([O-])[O-]
- uridine 5''-diphospho- (MNXM9217; seedM:cpd15577)

The same reaction in each source database:
- ModelSEED rxn09364 (undecaprenyl phosphate-L-Ara4FN transferase): Undecaprenylphosphate + uridine 5''-diphospho- = UDP + undecaprenyl phosphate-4-amino-4-formyl-L-arabinose
